A drug

Properties:
  Formula: C44H58N8O5S
  Exact mass: 810.4251
  Mol weight: 811.05

Efficacy:
  Antineoplastic

Diseases:
  Pancreatic adenocarcinoma

Targets:
  KRAS
  KRAS* [HSA_VAR:3845v1]

Pathways of the targets:
  Ras signaling pathway (hsa04014)
  PI3K-Akt signaling pathway (hsa04151)
  Pathways in cancer (hsa05200)

Metabolism:
  Enzyme: CYP3A

Interactions:
  DDI search

Class:
  Metabolizing enzyme substrate
  DG01633  CYP3A/CYP3A4 substrate

Name of this drug: Daraxonrasib (USAN/INN)
KEGG drug D13265
Also called: Rasonque (TN)

Classification:
  Drug groups > Metabolizing enzyme substrate > DG01633  CYP3A/CYP3A4 substrate
  Target-based classification of drugs > Not elsewhere classified > Environmental information processing > G protein > KRAS
  Target-based classification of drugs > Not elsewhere classified > Environmental information processing > G protein > KRAS* [HSA_VAR:3845v1]
  New drug approvals in the USA [br08319.html] > New molecular entities and new therapeutic biological products
  New drug approvals in the USA, Europe and Japan [br08328.html] > Approval dates by FDA, EMA and PMDA
  Drug metabolizing enzymes and transporters [br08309.html] > Drug metabolizing enzymes

Comment:
  Treatment of patients with advanced solid tumors harboring RAS mutations
  Product: D13265<US>

Cross-references:
  CAS: 2765081-21-6
  PubChem: 527701168
